Biosynthetic pathway of NAPE and NAE
Recent Progress in N-Acylethanolamine Research: Biological Functions and Metabolism Regulated by Two Distinct N-Acyltransferases: cPLA2ε and PLAAT Enzymes. Toru Uyama, et al. Int J Mol Sci. 2025 Apr;26(7). PMC11989323, F2

The biosynthetic pathway of NAPE and NAE. NAPE is biosynthesized from PE by cPLA2ε or PLAATs and metabolized to NAE directly by NAPE-PLD (a solid arrow) or through alternative pathways (dotted arrows). Closed shades indicate an NAE moiety. The enzymes with a question mark indicate that their enzymatic activities have been detected only in vitro, and their in vivo relevance has not yet been confirmed. G3P, glycerol 3-phosphate; PL, phospholipid; NAAA, N-acylethanolamine-hydrolyzing acid amidase; FAAH, fatty acid amid hydrolase

Possible Homo sapiens genes, matched automatically to the figure's text: PLAAT5, ABHD4, GDE1, NAAA, FAAH
